Kinetic measurements of one enzymatic reaction
Mus musculus: With NAD(+) or NADP(+) as acceptor (EC 1.1.1), Aifm1 (Q9Z0X1). Source: Redox-dependent changes in molecular properties of mitochondrial apoptosis-inducing factor (PMID 18167347).
  - forward direction; recombinant; pH 8, 25 °C; Km(Nitroblue tetrazolium) 0.0012 ± 0.0002 M, Km(NADH) 0.0012 ± 0.0001 M, kcat 0.8833 ± 0.08333 s^-1, kcat/Km(NADH) 733.3 M^-1 s^-1
  - forward direction; recombinant; pH 8, 25 °C; kcat 1.017 ± 0.08333 s^-1, Km(Nitroblue tetrazolium) 0.0022 ± 0.0002 M, kcat/Km(NADH) 2033 M^-1 s^-1, Km(NADH) 0.0005 ± 0.0001 M
  - forward direction; recombinant; pH 8, 25 °C; kcat 0.8667 ± 0.06667 s^-1, Km(Nitroblue tetrazolium) 0.0013 ± 0.0001 M, kcat/Km(NADH) 666.7 M^-1 s^-1, Km(NADH) 0.0013 ± 0.0002 M
  - forward direction; kcat/Km(NADH) 4633 M^-1 s^-1, Km(Nitro blue tetrazolium) 0.0025 ± 0.0003 M, Km(NADH) 0.0006 ± 0.0001 M, kcat 2.783 ± 0.1167 s^-1

Reaction: NADH + H+ + Nitroblue tetrazolium <-> NAD+ + Reduced nitroblue tetrazolium (SABIO-RK)